One subsystem of iSynCJ816, a genome-scale metabolic model of Synechocystis sp. PCC 6803: 2 reactions and 2 genes.
The model file names no subsystems; reactions are grouped by the subsystem or pathway that their identifiers have in BiGG, VMH, KEGG or MetaCyc, so a group may be only a fragment of its pathway.

reaction | equation | compartment | EC | gene rule | PMID
Sucrose phosphate synthase | D-Fructose 6-phosphate + UDPglucose -> H+ + Sucrose 6-phosphate + UDP C9H11N2O12P2 | cytosol | 2.4.1.14 | SGL_RS16460 | -
Sucrose-phosphate phosphatase | H2O + Sucrose 6-phosphate -> Phosphate + Sucrose C12H22O11 | cytosol | 3.1.3.24 | SGL_RS11425 | -

Subsystem: Glycogen and sucrose metabolism